Text mining of the figure suggests these Homo sapiens genes: STAT1, STAT3, NFATC1, ATF1, ELK1, SRF, EIF4E, BAD, PDGFRA, STMN1, PXN, TGFBR2, SRC, ARRB1, ANGPT1, GRB2, VRK2, RASGRF1, TGFB1, PPP3CB, CRK, DUSP1, HGF, RAC1, PRKACB, CACNA2D1, IRAK1, MYC, FLNC, DUSP16, NF1, DOCK1, BRAF, PPM1A, MOS, IGF1, ILK

Caption: MAPK Endogenous RNA NetworkThis figure shows the network of interacting protein-coding mRNAs and non-coding microRNAs in the MAPK singling pathway. The mRNAs and microRNAs reported by ReMIx are represented in colors orange and blue, respectively. Oncogenes AKT, RAS, NFKB, PI3K, ERK, and MEK are shown to interact either directly or indirectly with the mRNA-microRNA candidates. See also .
Paper: Frequency of MicroRNA Response Elements Identifies Pathologically Relevant Signaling Pathways in Triple-Negative Breast Cancer. Asha A. Nair, et al. iScience. 2020 Jun 26;23(6):101249. PMC7322352, F5
Pathway figure: MAPK Endogenous RNA NetworkThis figure shows the network of interacting protein-coding mRNAs and non-coding microRNAs in the MAPK singling pathway
